Reaction catalysed:
- [[Fe-S] cluster scaffold protein carrying a second [4Fe-4S](2+) cluster] + N(6)-octanoyl-L-lysyl-[protein] + 2 oxidized [2Fe-2S]-[ferredoxin] + 2 S-adenosyl-L-methionine + 4 H(+) = [[Fe-S] cluster scaffold protein] + N(6)-[(R)-dihydrolipoyl]-L-lysyl-[protein] + 4 Fe(3+) + 2 hydrogen sulfide + 2 5'-deoxyadenosine + 2 L-methionine + 2 reduced [2Fe-2S]-[ferredoxin]
Rhea reactions: [[Fe-S] cluster scaffold protein carrying a second [4Fe-4S](2+) cluster] + N(6)-octanoyl-L-lysyl-[protein] + 2 oxidized [2Fe-2S]-[ferredoxin] + 2 S-adenosyl-L-methionine + 4 H(+) = [[Fe-S] cluster scaffold protein] + N(6)-[(R)-dihydrolipoyl]-L-lysyl-[protein] + 4 Fe(3+) + 2 hydrogen sulfide + 2 5'-deoxyadenosine + 2 L-methionine + 2 reduced [2Fe-2S]-[ferredoxin] (RHEA:16585)
Cofactors recorded on its proteins: [4Fe-4S] cluster (646)
Pathways recorded on its proteins:
- Protein modification; protein lipoylation via endogenous pathway; protein N(6)-(lipoyl)lysine from octanoyl-[acyl-carrier-protein] (646)

- Lodderomyces elongisporus (strain ATCC 11503 / CBS 2605 / JCM 1781 / NBRC 1676 / NRRL YB-4239) (Yeast) (Saccharomyces elongisporus): LELG_04389 (A5E450)
- Macrococcoides caseolyticum (strain JCSC5402) (Macrococcus caseolyticus): lipA (B9EAJ9)
- Magnetococcus marinus (strain ATCC BAA-1437 / JCM 17883 / MC-1): lipA (A0L509)
- Mannheimia succiniciproducens (strain KCTC 0769BP / MBEL55E): lipA (Q65RH7)
- Maricaulis maris (strain MCS10) (Caulobacter maris): lipA (Q0APQ9)
- Marinobacter nauticus (strain ATCC 700491 / DSM 11845 / VT8) (Marinobacter aquaeolei): lipA (A1U380)
- Medicago truncatula (Barrel medic) (Medicago tribuloides): LIP1 (B7FM45)
- Mesorhizobium japonicum (strain LMG 29417 / CECT 9101 / MAFF 303099) (Mesorhizobium loti (strain MAFF 303099)): lipA (Q98MY2)
- Methanocella arvoryzae (strain DSM 22066 / NBRC 105507 / MRE50): lipA (Q0W150)
- Methylobacillus flagellatus (strain ATCC 51484 / DSM 6875 / VKM B-1610 / KT): lipA (Q1GYC1)
- Methylobacterium nodulans (strain LMG 21967 / CNCM I-2342 / ORS 2060): lipA (B8IDD6)
- Methylobacterium radiotolerans (strain ATCC 27329 / DSM 1819 / JCM 2831 / NBRC 15690 / NCIMB 10815 / 0-1): lipA (B1LWN4)
- Methylocella silvestris (strain DSM 15510 / CIP 108128 / LMG 27833 / NCIMB 13906 / BL2): lipA (B8EJU1)
- Methylococcus capsulatus (strain ATCC 33009 / NCIMB 11132 / Bath): lipA (Q60CJ6)
- Methylorubrum extorquens (strain CM4 / NCIMB 13688) (Methylobacterium extorquens): lipA (B7KRC9)
- Methylorubrum extorquens (strain PA1) (Methylobacterium extorquens): lipA (A9W6I4)
- Methylorubrum populi (strain ATCC BAA-705 / NCIMB 13946 / BJ001) (Methylobacterium populi): lipA (B1ZEL4)
- Meyerozyma guilliermondii (strain ATCC 6260 / CBS 566 / DSM 6381 / JCM 1539 / NBRC 10279 / NRRL Y-324) (Yeast) (Candida guilliermondii): PGUG_02382 (A5DGI1)
- Micrococcus luteus (strain ATCC 4698 / DSM 20030 / JCM 1464 / CCM 169 / CCUG 5858 / IAM 1056 / NBRC 3333 / NCIMB 9278 / NCTC 2665 / VKM Ac-2230) (Micrococcus lysodeikticus): lipA (C5CCN0)
- Moorella thermoacetica (strain ATCC 39073 / JCM 9320): lipA (Q2RHM6)
- Mus musculus (Mouse): Lias (Q99M04)
- Mycobacterium avium (strain 104): lipA (A0QEY6)
- Mycobacterium bovis (strain ATCC BAA-935 / AF2122/97): lipA (P65284)
- Mycobacterium bovis (strain BCG / Pasteur 1173P2): lipA (A1KKR0)
- Mycobacterium bovis (strain BCG / Tokyo 172 / ATCC 35737 / TMC 1019): lipA (C1AQD3)
- Mycobacterium leprae (strain Br4923): lipA (B8ZQJ9)
- Mycobacterium leprae (strain TN): lipA (O32962)
- Mycobacterium marinum (strain ATCC BAA-535 / M): lipA (B2HHL4)
- Mycobacterium sp. (strain JLS): lipA (A3Q1S8)
- Mycobacterium sp. (strain KMS): lipA (A1UIB4)
- Mycobacterium sp. (strain MCS): lipA (Q1B6R1)
- Mycobacterium tuberculosis (strain ATCC 25177 / H37Ra): lipA (A5U4P6)
- Mycobacterium tuberculosis (strain ATCC 25618 / H37Rv): lipA (P9WK91)
- Mycobacterium tuberculosis (strain CDC 1551 / Oshkosh): lipA (P9WK90)
- Mycobacterium ulcerans (strain Agy99): lipA (A0PNH7)
- Mycolicibacterium gilvum (strain PYR-GCK) (Mycobacterium gilvum (strain PYR-GCK)): lipA (A4TBK7)
- Mycolicibacterium paratuberculosis (strain ATCC BAA-968 / K-10) (Mycobacterium paratuberculosis): lipA (P61197)
- Mycolicibacterium smegmatis (strain ATCC 700084 / mc(2)155) (Mycobacterium smegmatis): lipA (A0R075)
- Myxococcus xanthus (strain DK1622): lipA (Q1D4N0)
- Natronomonas pharaonis (strain ATCC 35678 / DSM 2160 / CIP 103997 / JCM 8858 / NBRC 14720 / NCIMB 2260 / Gabara) (Halobacterium pharaonis): lipA (Q3IU11)
- Neisseria gonorrhoeae (strain ATCC 700825 / FA 1090): lipA (Q5F8I0)
- Neisseria gonorrhoeae (strain NCCP11945): lipA (B4RLK9)
- Neisseria meningitidis serogroup A / serotype 4A (strain DSM 15465 / Z2491): lipA (Q9JUC8)
- Neisseria meningitidis serogroup B (strain ATCC BAA-335 / MC58): lipA (Q9JZA5)
- Neisseria meningitidis serogroup C (strain 053442): lipA (A9LZ95)
- Nematostella vectensis (Starlet sea anemone): v1g225637 (A7TDI2)
- Neurospora crassa (strain ATCC 24698 / 74-OR23-1A / CBS 708.71 / DSM 1257 / FGSC 987): NCU00565 (Q7SF84)
- Nitratidesulfovibrio vulgaris (strain ATCC 29579 / DSM 644 / CCUG 34227 / NCIMB 8303 / VKM B-1760 / Hildenborough) (Desulfovibrio vulgaris): lipA (Q72DM4)
- Nitratidesulfovibrio vulgaris (strain DP4) (Desulfovibrio vulgaris): lipA (A1VF79)
- Nitrobacter hamburgensis (strain DSM 10229 / NCIMB 13809 / X14): lipA (Q1QMA2)
- Nitrobacter winogradskyi (strain ATCC 25391 / DSM 10237 / CIP 104748 / NCIMB 11846 / Nb-255): lipA (Q3SSP1)
- Nitrosococcus oceani (strain ATCC 19707 / BCRC 17464 / JCM 30415 / NCIMB 11848 / C-107): lipA (Q3J7W4)
- Nitrosomonas europaea (strain ATCC 19718 / CIP 103999 / KCTC 2705 / NBRC 14298): lipA (Q82UJ5)
- Nitrosomonas eutropha (strain DSM 101675 / C91 / Nm57): lipA (Q0AI05)
- Nitrosospira multiformis (strain ATCC 25196 / NCIMB 11849 / C 71): lipA (Q2Y7I9)
- Nocardia farcinica (strain IFM 10152): lipA (Q5YZ59)
- Nocardioides sp. (strain ATCC BAA-499 / JS614): lipA (A1SJ19)
- Nostoc sp. (strain PCC 7120 / SAG 25.82 / UTEX 2576): lipA1 (Q8YWC1), lipA2 (Q8YXD1)
- Novosphingobium aromaticivorans (strain ATCC 700278 / DSM 12444 / CCUG 56034 / CIP 105152 / NBRC 16084 / F199): lipA (Q2G712)
- Oceanobacillus iheyensis (strain DSM 14371 / CIP 107618 / JCM 11309 / KCTC 3954 / HTE831): lipA (Q8ERL8)
- Oleidesulfovibrio alaskensis (strain ATCC BAA-1058 / DSM 17464 / G20) (Desulfovibrio alaskensis): lipA (Q30XT6)
- Orientia tsutsugamushi (strain Boryong) (Rickettsia tsutsugamushi): lipA (A5CCM4)
- Orientia tsutsugamushi (strain Ikeda) (Rickettsia tsutsugamushi): lipA (B3CQP5)
- Oryza sativa subsp. indica (Rice): LIP1 (A2XU53), LIP1P-1 (B8AA76), LIP1P-2 (B8B016)
- Oryza sativa subsp. japonica (Rice): LIP1 (Q7XRF1), LIP1P-1 (Q5ZAQ2), LIP1P-2 (Q6L534)
- Ostreococcus lucimarinus (strain CCE9901): LIP1 (A4RZ86), LIP1P (A4RW69)
- Parabacteroides distasonis (strain ATCC 8503 / DSM 20701 / CIP 104284 / JCM 5825 / NCTC 11152): lipA (A6LE09)
- Paracidovorax citrulli (strain AAC00-1) (Acidovorax citrulli): lipA (A1TJ31)
- Paracoccidioides brasiliensis (strain Pb03): PABG_05724 (C0SDG9)
- Paracoccidioides brasiliensis (strain Pb18): PADG_06059 (C1GFM3)
- Paracoccidioides lutzii (strain ATCC MYA-826 / Pb01) (Paracoccidioides brasiliensis): PAAG_05935 (C1H594)
- Paracoccus denitrificans (strain Pd 1222): lipA (A1B1T3)
- Parastagonospora nodorum (strain SN15 / ATCC MYA-4574 / FGSC 10173) (Glume blotch fungus) (Phaeosphaeria nodorum): SNOG_00270 (Q0V6U4)
- Parasynechococcus marenigrum (strain WH8102): lipA1 (Q7U4D9), lipA2 (Q7U7Q2)
- Parvibaculum lavamentivorans (strain DS-1 / DSM 13023 / NCIMB 13966): lipA (A7HXW0)
- Pasteurella multocida (strain Pm70): lipA (P57978)
- Paulinella chromatophora (Freshwater filose amoeba): PCC_0559 (B1X4X1)
- Pectobacterium atrosepticum (strain SCRI 1043 / ATCC BAA-672) (Erwinia carotovora subsp. atroseptica): lipA (Q6D7M8)
- Pectobacterium carotovorum subsp. carotovorum (strain PC1): lipA (C6DBV6)
- Pelagibacter ubique (strain HTCC1062): lipA (Q4FM35)
- Pelobacter propionicus (strain DSM 2379 / NBRC 103807 / OttBd1): lipA (A1AMT5)
- Pelodictyon phaeoclathratiforme (strain DSM 5477 / BU-1): lipA (B4SHB4)
- Penicillium rubens (strain ATCC 28089 / DSM 1075 / NRRL 1951 / Wisconsin 54-1255) (Penicillium chrysogenum): Pc20g03200 (B6HFQ1)
- Phaeodactylum tricornutum (strain CCAP 1055/1): PHATRDRAFT_18029 (B7FRU7), PHATRDRAFT_28652 (B7G3Y9)
- Phenylobacterium zucineum (strain HLK1): lipA (B4RBV1)
- Phocaeicola vulgatus (strain ATCC 8482 / DSM 1447 / JCM 5826 / CCUG 4940 / NBRC 14291 / NCTC 11154) (Bacteroides vulgatus): lipA (A6L1U8)
- Photobacterium profundum (strain SS9): lipA (Q6LN87)
- Photorhabdus laumondii subsp. laumondii (strain DSM 15139 / CIP 105565 / TT01) (Photorhabdus luminescens subsp. laumondii): lipA (Q7N767)
- Phytophthora infestans (strain T30-4) (Potato late blight agent): PITG_14852 (D0NP70)
- Picea sitchensis (Sitka spruce) (Pinus sitchensis): LIP1 (A9NNH7)
- Picrophilus torridus (strain ATCC 700027 / DSM 9790 / JCM 10055 / NBRC 100828 / KAW 2/3): lipA (Q6L1L7)
- Pisum sativum (Garden pea) (Lathyrus oleraceus): LIP1-1 (Q3LSN4), LIP1-2 (Q3LSN5)
- Plasmodium falciparum (isolate 3D7): lipA (Q8IDQ0)
- Plasmodium knowlesi (strain H): lipA (B3L8F2)
- Plasmodium vivax (strain Salvador I): lipA (A5K883)
- Plasmodium yoelii yoelii: lipA (Q7RBD6)
- Podospora anserina (strain S / ATCC MYA-4624 / DSM 980 / FGSC 10383) (Pleurage anserina): Pa_1_14620 (B2AT43)
- Polaromonas naphthalenivorans (strain CJ2): lipA (A1VIT9)
- Populus trichocarpa (Western balsam poplar) (Populus balsamifera subsp. trichocarpa): LIP1 (B9H5L9), LIP1P-1 (B9I666), LIP1P-2 (B9N2B0)
- Porphyromonas gingivalis (strain ATCC 33277 / DSM 20709 / CIP 103683 / JCM 12257 / NCTC 11834 / 2561): lipA (B2RKU2)
- Porphyromonas gingivalis (strain ATCC BAA-308 / W83): lipA (Q7MWT4)
- Prochlorococcus marinus (strain MIT 9215): lipA (A8G714)
- Prochlorococcus marinus (strain MIT 9313): lipA1 (Q7V507), lipA2 (Q7V6S0)
- Prochlorococcus marinus (strain SARG / CCMP1375 / SS120): lipA1 (Q7V9Z9), lipA2 (Q7VBJ3)
- Prochlorococcus marinus subsp. pastoris (strain CCMP1986 / NIES-2087 / MED4): lipA1 (Q7UZY1), lipA2 (Q7V0Z8)
- Proteus mirabilis (strain HI4320): lipA (B4EV01)
- Protochlamydia amoebophila (strain UWE25): lipA (Q6MEX3)
- Pseudoalteromonas atlantica (strain T6c / ATCC BAA-1087): lipA (Q15VL3)
- Pseudoalteromonas translucida (strain TAC 125): lipA (Q3IJ81)
- Pseudomonas aeruginosa (strain ATCC 15692 / DSM 22644 / CIP 104116 / JCM 14847 / LMG 12228 / 1C / PRS 101 / PAO1): lipA (Q9HX25)
- Pseudomonas aeruginosa (strain LESB58): lipA (B7V9C1)
- Pseudomonas aeruginosa (strain UCBPP-PA14): lipA (Q02SG3)
- Pseudomonas entomophila (strain DSM 28517 / CCUG 61470 / CECT 7985 / L48): lipA (Q1I4G1)
- Pseudomonas fluorescens (strain Pf0-1): lipA (Q3K6A4)
- Pseudomonas fluorescens (strain SBW25): lipA (C3K2L8)
- Pseudomonas paraeruginosa (strain DSM 24068 / PA7) (Pseudomonas aeruginosa (strain PA7)): lipA (A6V0B4)
- Pseudomonas putida (strain ATCC 47054 / DSM 6125 / CFBP 8728 / NCIMB 11950 / KT2440): lipA (Q88DM5)
- Pseudomonas putida (strain ATCC 700007 / DSM 6899 / JCM 31910 / BCRC 17059 / LMG 24140 / F1): lipA (A5W9I5)
- Pseudomonas putida (strain W619): lipA (B1J144)
- Pseudomonas savastanoi pv. phaseolicola (strain 1448A / Race 6) (Pseudomonas syringae pv. phaseolicola (strain 1448A / Race 6)): lipA (Q48DM6)
- Pseudomonas syringae pv. syringae (strain B728a): lipA (Q4ZN84)
- Pseudomonas syringae pv. tomato (strain ATCC BAA-871 / DC3000): lipA (Q87VW7)
- Psychrobacter arcticus (strain DSM 17307 / VKM B-2377 / 273-4): lipA (Q4FTQ5)
- Psychrobacter cryohalolentis (strain ATCC BAA-1226 / DSM 17306 / VKM B-2378 / K5): lipA (Q1QCS6)
- Psychrobacter sp. (strain PRwf-1): lipA (A5WDV8)
- Psychromonas ingrahamii (strain DSM 17664 / CCUG 51855 / 37): lipA (A1SZ17)
- Pyrenophora tritici-repentis (strain Pt-1C-BFP) (Wheat tan spot fungus) (Drechslera tritici-repentis): PTRG_06961 (B2WBE8)
- Pyrobaculum aerophilum (strain ATCC 51768 / DSM 7523 / JCM 9630 / CIP 104966 / NBRC 100827 / IM2): lipA (Q8ZUR9)
- Pyrobaculum arsenaticum (strain DSM 13514 / JCM 11321 / PZ6): lipA (A4WK38)
- Pyrobaculum calidifontis (strain DSM 21063 / JCM 11548 / VA1): lipA (A3MW09)
- Ralstonia nicotianae (strain ATCC BAA-1114 / GMI1000) (Ralstonia solanacearum): lipA (Q8Y2L3)
- Ralstonia pickettii (strain 12J): lipA (B2UE01)
- Rattus norvegicus (Rat): Lias (Q5XIH4)
- Rhizobium etli (strain ATCC 51251 / DSM 11541 / JCM 21823 / NBRC 15573 / CFN 42): lipA (Q2K8V9)
- Rhizobium etli (strain CIAT 652): lipA (B3PYS0)
- Rhizobium johnstonii (strain DSM 114642 / LMG 32736 / 3841) (Rhizobium leguminosarum bv. viciae): lipA (Q1MH26)
- Rhizobium leguminosarum bv. trifolii (strain WSM2304): lipA (B5ZNB1)
- Rhizobium meliloti (strain 1021) (Ensifer meliloti) (Sinorhizobium meliloti): lipA (Q92Q94)
- Rhizobium rhizogenes (strain K84 / ATCC BAA-868) (Agrobacterium radiobacter): lipA (B9JEZ6)
- Rhizorhabdus wittichii (strain DSM 6014 / CCUG 31198 / JCM 15750 / NBRC 105917 / EY 4224 / RW1) (Sphingomonas wittichii): lipA (A5V2U6)
- Rhodopirellula baltica (strain DSM 10527 / NCIMB 13988 / SH1): lipA (Q7UH37)
- Rhodopseudomonas palustris (strain ATCC BAA-98 / CGA009): lipA (P61198)
- Rhodopseudomonas palustris (strain BisA53): lipA (Q07MZ5)
- Rhodopseudomonas palustris (strain BisB18): lipA (Q214R4)
- Rhodopseudomonas palustris (strain BisB5): lipA (Q137C6)
- Rhodopseudomonas palustris (strain HaA2): lipA (Q2IW20)
- Rhodopseudomonas palustris (strain TIE-1): lipA (B3QIL2)
- Rhodospirillum centenum (strain ATCC 51521 / SW): lipA (B6IQ36)
- Rhodospirillum rubrum (strain ATCC 11170 / ATH 1.1.1 / DSM 467 / LMG 4362 / NCIMB 8255 / S1): lipA (Q2RT68)
- Ricinus communis (Castor bean): LIP1 (B9RW49), LIP1P (B9RX57)
- Rickettsia africae (strain ESF-5): lipA (C3PLL8)
- Rickettsia akari (strain Hartford): lipA (A8GPR5)
- Rickettsia bellii (strain OSU 85-389): lipA (A8GUH3)
- Rickettsia bellii (strain RML369-C): lipA (Q1RGX4)
- Rickettsia canadensis (strain McKiel): lipA (A8EZU2)
- Rickettsia conorii (strain ATCC VR-613 / Malish 7): lipA (Q92GH8)
- Rickettsia felis (strain ATCC VR-1525 / URRWXCal2) (Rickettsia azadi): lipA (Q4UK97)
- Rickettsia massiliae (strain Mtu5): lipA (A8F2M4)
- Rickettsia peacockii (strain Rustic): lipA (C4K1I0)
- Rickettsia prowazekii (strain Madrid E): lipA (O05959)
- Rickettsia rickettsii (strain Iowa): lipA (B0BV26)
- Rickettsia rickettsii (strain Sheila Smith): lipA (A8GTI8)
- Rickettsia typhi (strain ATCC VR-144 / Wilmington): lipA (Q68W08)
- Roseiflexus sp. (strain RS-1): lipA (A5US48)
- Rubrobacter xylanophilus (strain DSM 9941 / JCM 11954 / NBRC 16129 / PRD-1): lipA (Q1AT13)
- Ruegeria sp. (strain TM1040) (Silicibacter sp.): lipA (Q1GGW2)
- Ruthia magnifica subsp. Calyptogena magnifica: lipA (A1AWI8)
- Saccharolobus solfataricus (strain ATCC 35092 / DSM 1617 / JCM 11322 / P2) (Sulfolobus solfataricus): lipA (Q97U63)
- Saccharomyces cerevisiae (strain ATCC 204508 / S288c) (Baker's yeast): LIP5 (P32875)
- Saccharomyces cerevisiae (strain AWRI1631) (Baker's yeast): LIP5 (B5VS81)
- Saccharomyces cerevisiae (strain JAY291) (Baker's yeast): LIP5 (C7GWI3)
- Saccharomyces cerevisiae (strain Lalvin EC1118 / Prise de mousse) (Baker's yeast): LIP5 (C8ZGV5)
- Saccharomyces cerevisiae (strain RM11-1a) (Baker's yeast): LIP5 (B3LJM6)
- Saccharomyces cerevisiae (strain YJM789) (Baker's yeast): LIP5 (A6ZP42)
- Saccharopolyspora erythraea (strain ATCC 11635 / DSM 40517 / JCM 4748 / NBRC 13426 / NCIMB 8594 / NRRL 2338): lipA (A4FA70)
- Salmonella agona (strain SL483): lipA (B5EZ72)
- Salmonella arizonae (strain ATCC BAA-731 / CDC346-86 / RSK2980): lipA (A9MKE4)
- Salmonella choleraesuis (strain SC-B67): lipA (Q57RU3)
- Salmonella dublin (strain CT_02021853): lipA (B5FMM8)
- Salmonella enteritidis PT4 (strain P125109): lipA (B5QVN4)
- Salmonella gallinarum (strain 287/91 / NCTC 13346): lipA (B5R7Y1)
- Salmonella heidelberg (strain SL476): lipA (B4TAI5)
- Salmonella newport (strain SL254): lipA (B4SYJ0)
- Salmonella paratyphi A (strain AKU_12601): lipA (B5BCG1)
- Salmonella paratyphi A (strain ATCC 9150 / SARB42): lipA (Q5PM97)
- Salmonella paratyphi B (strain ATCC BAA-1250 / SPB7): lipA (A9MV74)
- Salmonella paratyphi C (strain RKS4594): lipA (C0PW62)
- Salmonella schwarzengrund (strain CVM19633): lipA (B4TPA3)
- Salmonella typhi: lipA (Q8Z8I3)
- Salmonella typhimurium (strain LT2 / SGSC1412 / ATCC 700720): lipA (Q8ZR04)
- Scheffersomyces stipitis (strain ATCC 58785 / CBS 6054 / NBRC 10063 / NRRL Y-11545) (Yeast) (Pichia stipitis): PICST_86231 (A3GGJ5)
- Schistosoma mansoni (Blood fluke): Smp_010100 (C4PZQ3)
- Schizosaccharomyces japonicus (strain yFS275 / FY16936) (Fission yeast): SJAG_03553 (B6K4J2)
- Schizosaccharomyces pombe (strain 972 / ATCC 24843) (Fission yeast): lip5 (O13642)
- Sclerotinia sclerotiorum (strain ATCC 18683 / 1980 / Ss-1) (White mold) (Whetzelinia sclerotiorum): SS1G_09179 (A7EV21)
- Serratia proteamaculans (strain 568): lipA (A8GB09)
- Shewanella amazonensis (strain ATCC BAA-1098 / SB2B): lipA (A1S8U1)
- Shewanella baltica (strain OS155 / ATCC BAA-1091): lipA (A3D7P9)
- Shewanella baltica (strain OS185): lipA (A6WRL2)
- Shewanella baltica (strain OS195): lipA (A9L014)
- Shewanella baltica (strain OS223): lipA (B8E4W4)
- Shewanella denitrificans (strain OS217 / ATCC BAA-1090 / DSM 15013): lipA (Q12QX1)
- Shewanella frigidimarina (strain NCIMB 400): lipA (Q087L5)
- Shewanella halifaxensis (strain HAW-EB4): lipA (B0TR57)
- Shewanella loihica (strain ATCC BAA-1088 / PV-4): lipA (A3QH60)
- Shewanella oneidensis (strain ATCC 700550 / JCM 31522 / CIP 106686 / LMG 19005 / NCIMB 14063 / MR-1): lipA (Q8EHQ6)
- Shewanella pealeana (strain ATCC 700345 / ANG-SQ1): lipA (A8H7D5)
- Shewanella piezotolerans (strain WP3 / JCM 13877): lipA (B8CSH7)
- Shewanella putrefaciens (strain CN-32 / ATCC BAA-453): lipA (A4Y9G2)
- Shewanella sediminis (strain HAW-EB3): lipA (A8FZ23)
- Shewanella sp. (strain ANA-3): lipA (A0KTV4)
- Shewanella sp. (strain MR-4): lipA (Q0HLK3)
- Shewanella sp. (strain MR-7): lipA (Q0HXV7)
- Shewanella sp. (strain W3-18-1): lipA (A1RGT2)
- Shewanella woodyi (strain ATCC 51908 / MS32): lipA (B1KDX3)
- Shigella boydii serotype 18 (strain CDC 3083-94 / BS512): lipA (B2TTI9)
- Shigella boydii serotype 4 (strain Sb227): lipA (Q324R5)
- Shigella dysenteriae serotype 1 (strain Sd197): lipA (Q32IV2)
- Shigella flexneri: lipA (P60719)
- Shigella flexneri serotype 5b (strain 8401): lipA (Q0T6N8)
- Shigella sonnei (strain Ss046): lipA (Q3Z4G4)
- Shouchella clausii (strain KSM-K16) (Alkalihalobacillus clausii): lipA (Q5WDS6)
- Sinorhizobium medicae (strain WSM419) (Ensifer medicae): lipA (A6U8F5)
- Sodalis glossinidius (strain morsitans): lipA (Q2NUV8)
- Sorangium cellulosum (strain So ce56) (Polyangium cellulosum (strain So ce56)): lipA (A9FD62)
- Sordaria macrospora (strain ATCC MYA-333 / DSM 997 / K(L3346) / K-hell): SMAC_01256 (D1Z4I6)
- Sorghum bicolor (Sorghum) (Sorghum vulgare): LIP1 (C5Y9R0), LIP1P (C5XKZ1)
- Sphingopyxis alaskensis (strain DSM 13593 / LMG 18877 / RB2256) (Sphingomonas alaskensis): lipA (Q1GTM7)
- Staphylococcus aureus (strain COL): lipA (Q5HHG0)
- Staphylococcus aureus (strain JH1): lipA (A6U030)
- Staphylococcus aureus (strain JH9): lipA (A5IRA1)
- Staphylococcus aureus (strain MRSA252): lipA (Q6GIG3)
- Staphylococcus aureus (strain MSSA476): lipA (Q6GB01)
- Staphylococcus aureus (strain MW2): lipA (P65287)
- Staphylococcus aureus (strain Mu3 / ATCC 700698): lipA (A7X0C7)
- Staphylococcus aureus (strain Mu50 / ATCC 700699): lipA (P65285)
- Staphylococcus aureus (strain N315): lipA (P65286)
- Staphylococcus aureus (strain NCTC 8325 / PS 47): lipA (Q2FZX4)
- Staphylococcus aureus (strain Newman): lipA (A6QFD6)
- Staphylococcus aureus (strain USA300 / TCH1516): lipA (A8Z1I3)
- Staphylococcus aureus (strain USA300): lipA (Q2FIE9)
- Staphylococcus aureus (strain bovine RF122 / ET3-1): lipA (Q2YWR5)
- Staphylococcus carnosus (strain TM300): lipA (B9DIX8)
- Staphylococcus epidermidis (strain ATCC 12228 / FDA PCI 1200): lipA (Q8CPW4)
- Staphylococcus epidermidis (strain ATCC 35984 / DSM 28319 / BCRC 17069 / CCUG 31568 / BM 3577 / RP62A): lipA (Q5HQN7)
- Staphylococcus haemolyticus (strain JCSC1435): lipA (Q4L4T8)
- Staphylococcus saprophyticus subsp. saprophyticus (strain ATCC 15305 / DSM 20229 / NCIMB 8711 / NCTC 7292 / S-41): lipA (Q49W64)
- Stenotrophomonas maltophilia (strain K279a): lipA (B2FUS8)
- Stenotrophomonas maltophilia (strain R551-3): lipA (B4SJ16)
- Streptomyces avermitilis (strain ATCC 31267 / DSM 46492 / JCM 5070 / NBRC 14893 / NCIMB 12804 / NRRL 8165 / MA-4680): lipA (Q82AP7)
- Streptomyces coelicolor (strain ATCC BAA-471 / A3(2) / M145): lipA (Q9S2P2)
- Streptomyces griseus subsp. griseus (strain JCM 4626 / CBS 651.72 / NBRC 13350 / KCC S-0626 / ISP 5235): lipA (B1VZM3)
- Stutzerimonas stutzeri (strain A1501) (Pseudomonas stutzeri): lipA (A4VQZ6)
- Sulfolobus acidocaldarius (strain ATCC 33909 / DSM 639 / JCM 8929 / NBRC 15157 / NCIMB 11770): lipA (Q4JBV4)
- Symbiobacterium thermophilum (strain DSM 24528 / JCM 14929 / IAM 14863 / T): lipA (Q67MF5)
- Synechococcus sp. (strain RCC307): lipA (A5GW06)
- Synechocystis sp. (strain ATCC 27184 / PCC 6803 / Kazusa): lipA1 (P72980), lipA2 (P73572)
- Syntrophotalea carbinolica (strain DSM 2380 / NBRC 103641 / GraBd1) (Pelobacter carbinolicus): lipA (Q57390)
- Talaromyces marneffei (strain ATCC 18224 / CBS 334.59 / QM 7333) (Penicillium marneffei): PMAA_003450 (B6QSZ4)
- Talaromyces stipitatus (strain ATCC 10500 / CBS 375.48 / QM 6759 / NRRL 1006) (Penicillium stipitatum): TSTA_101110 (B8MLU5)
- Thermobifida fusca (strain YX): lipA (Q47R88)
- Thermosynechococcus vestitus (strain NIES-2133 / IAM M-273 / BP-1): lipA1 (Q8DL83), lipA2 (Q8DLC2)
- Thermus thermophilus (strain ATCC 27634 / DSM 579 / HB8): lipA (Q5SLQ4)
- Thermus thermophilus (strain ATCC BAA-163 / DSM 7039 / HB27): lipA (Q72GV1)
- Thioalkalivibrio sulfidiphilus (strain HL-EbGR7): lipA (B8GMV6)
- Thiobacillus denitrificans (strain ATCC 25259 / T1): lipA (Q3SM23)
- Tolumonas auensis (strain DSM 9187 / NBRC 110442 / TA 4): lipA (C4LCC5)
- Toxoplasma gondii: lipA (Q86G50)
- Treponema denticola (strain ATCC 35405 / DSM 14222 / CIP 103919 / JCM 8153 / KCTC 15104): lipA (P61199)
- Trichlorobacter lovleyi (strain ATCC BAA-1151 / DSM 17278 / SZ) (Geobacter lovleyi): lipA (B3E6X0)
- Trichoplax adhaerens (Trichoplax reptans): TRIADDRAFT_38449 (B3SBB5)
- Tropheryma whipplei (strain TW08/27) (Whipple's bacillus): lipA (Q83NN8)
- Tropheryma whipplei (strain Twist) (Whipple's bacillus): lipA (Q83MU9)
- Trypanosoma brucei brucei (strain 927/4 GUTat10.1): Tb10.61.1530 (Q388A7)
- Trypanosoma brucei gambiense (strain MHOM/CI/86/DAL972): TbgDal_X18270 (D0A0G6)
- Trypanosoma cruzi (strain CL Brener): Tc00.1047053511291.30 (Q4DC43), Tc00.1047053506211.10 (Q4DYL7)
- Uncinocarpus reesii (strain UAMH 1704) (Gymnoascus siglerae): UREG_00501 (C4JE77)
- Variovorax paradoxus (strain S110): lipA (C5CP21)
- Verminephrobacter eiseniae (strain EF01-2): lipA (A1WF48)
- Vesicomyosocius okutanii subsp. Calyptogena okutanii (strain HA): lipA (A5CWR6)
- Vibrio atlanticus (strain LGP32) (Vibrio splendidus (strain Mel32)): lipA (B7VKE6)
- Vibrio campbellii (strain ATCC BAA-1116): lipA (A7MY96)
- Vibrio cholerae serotype O1 (strain ATCC 39315 / El Tor Inaba N16961): lipA (Q9KTF9)
- Vibrio cholerae serotype O1 (strain ATCC 39541 / Classical Ogawa 395 / O395): lipA (A5F2Y0)
- Vibrio cholerae serotype O1 (strain M66-2): lipA (C3LTJ1)
- Vibrio parahaemolyticus serotype O3:K6 (strain RIMD 2210633): lipA (Q87RR1)
- Vibrio vulnificus (strain CMCP6): lipA (Q8DFD1)
- Vibrio vulnificus (strain YJ016): lipA (Q7MN17)
- Vitis vinifera (Grape): LIP1 (A5CB81)
- Wigglesworthia glossinidia brevipalpis: lipA (Q8D325)
- Wolbachia pipientis subsp. Culex pipiens (strain wPip): lipA (B3CP16)
- Wolbachia pipientis wMel: lipA (P61200)
- Wolbachia sp. subsp. Brugia malayi (strain TRS): lipA (Q5GSY2)
- Wolbachia sp. subsp. Drosophila simulans (strain wRi): lipA (C0R2Q4)
- Xanthobacter versatilis: lipA (A7IM78)
- Xanthomonas campestris pv. campestris (strain 8004): lipA (Q4UYT2)
- Xanthomonas campestris pv. campestris (strain ATCC 33913 / DSM 3586 / NCPPB 528 / LMG 568 / P 25): lipA (Q8P590)
- Xanthomonas campestris pv. campestris (strain B100): lipA (B0RNP9)
- Xanthomonas citri pv. citri (strain 306): lipA (Q8PPL8)
- Xanthomonas euvesicatoria pv. vesicatoria (strain 85-10) (Xanthomonas campestris pv. vesicatoria): lipA (Q3BXQ3)
- Xanthomonas oryzae pv. oryzae (strain KACC10331 / KXO85): lipA (Q5GVR7)
- Xanthomonas oryzae pv. oryzae (strain MAFF 311018): lipA (Q2NYZ2)
- Xenopus laevis (African clawed frog): lias (Q6GQ48)
- Xylella fastidiosa (strain 9a5c): lipA (Q9PDW0)
- Xylella fastidiosa (strain M12): lipA (B0U641)
- Xylella fastidiosa (strain M23): lipA (B2I923)
- Xylella fastidiosa (strain Temecula1 / ATCC 700964): lipA (Q87DZ9)
- Yarrowia lipolytica (strain CLIB 122 / E 150) (Yeast) (Candida lipolytica): YALI0E10571g (Q6C6C6)
- Yersinia enterocolitica serotype O:8 / biotype 1B (strain NCTC 13174 / 8081): lipA (A1JPR9)
- Yersinia pestis: lipA (Q8ZDH0)
- Yersinia pestis (strain Pestoides F): lipA (A4TP09)
- Yersinia pestis bv. Antiqua (strain Angola): lipA (A9R703)
- Yersinia pestis bv. Antiqua (strain Antiqua): lipA (Q1C507)
- Yersinia pestis bv. Antiqua (strain Nepal516): lipA (Q1CKR6)
- Yersinia pseudotuberculosis serotype I (strain IP32953): lipA (Q66DF5)
- Yersinia pseudotuberculosis serotype IB (strain PB1/+): lipA (B2K874)
- Yersinia pseudotuberculosis serotype O:1b (strain IP 31758): lipA (A7FKY9)
- Yersinia pseudotuberculosis serotype O:3 (strain YPIII): lipA (B1JGB7)
- Zea mays (Maize): LIP1 (B8A031), LIP1P-1 (B6TN12), LIP1P-2 (C0PN26)
- Zygosaccharomyces rouxii (Yeast) (Saccharomyces rouxii): ZYRO0F10758g (C5DY71)
- Zymomonas mobilis subsp. mobilis (strain ATCC 31821 / ZM4 / CP4): lipA (Q9RNY7)

This is EC 2.8.1.8, lipoyl synthase.
Other names: lipoate synthase
Class: Transferases (EC 2.-.-.-) > Transferring sulfur-containing groups (EC 2.8.-.-) > Sulfurtransferases (EC 2.8.1.-)
Comments:
- This enzyme catalyzes a step in the de novo biosynthesis of the lipoyl cofactor, the attachment of two sulfhydryl groups to C6 and C8 of a pendant octanoyl chain.
- It is a member of the 'AdoMet radical' (radical SAM) family, all members of which produce the 5'-deoxyadenosin-5'-yl radical and methionine from AdoMet (S-adenosylmethionine) by the addition of an electron from an iron-sulfur center.
- The enzyme contains two [4Fe-4S] clusters.
- The first cluster produces the radicals, which are converted into 5'-deoxyadenosine when they abstract hydrogen atoms from C6 and C8, respectively, leaving reactive radicals at these positions that interact with sulfur atoms within the second (auxiliary) cluster.
- Having donated two sulfur atoms, the auxiliary cluster is degraded during catalysis, but is regenerated immediately by the transfer of a new cluster from iron-sulfur cluster carrier proteins.
- Lipoylation is essential for the function of several key enzymes involved in oxidative metabolism, as it converts apoprotein into the biologically active holoprotein.
- Examples of such lipoylated proteins include pyruvate dehydrogenase (E2 domain), 2-oxoglutarate dehydrogenase (E2 domain), the branched-chain 2-oxoacid dehydrogenases and the glycine cleavage system (H protein).
- An alternative lipoylation pathway involves EC 6.3.1.20, which can lipoylate apoproteins using exogenous lipoic acid (or its analogs). (part 2 of 2)
